MNXR154699: reaction in the MetaNetX namespace

Reaction: Lipoarabinomannan (MNXM1092076) + trans,octa-cis-decaprenyl phosphate (MNXM1371455) = Lipomannoside (MNXM1092078) + Decaprenylphosphoryl-beta-D-arabinofuranose (MNXM1372588)
Not balanced or not checked.

The same reaction in each source database:
- BiGG ARABT: (E,E,E,E,E,E,E,Z,Z) decaprenyl phosphate + Lipoarabinomannan = Decaprenylphosphoryl-beta-D-arabinofuranose + Lipomannoside
